MNXR116574: 5,5'-dehydrodivanillate O-demethylase

Reaction: 5,5'-dehydrodivanillate + NADH + H(+) + O2 = formaldehyde + 2,2',3-trihydroxy-3'-methoxy-5,5'-dicarboxybiphenyl + NAD(+) + H2O
Mass and charge balanced.
EC numbers: 1.14.13

The same reaction in each source database:
- MetaCyc RXN-10894: 5,5'-dehydrodivanillate + dioxygen + NADH + H+ => 2,2',3-trihydroxy-3'-methoxy-5,5'-dicarboxybiphenyl + formaldehyde + H2O + NAD+
- Rhea 57008: 5,5'-dehydrodivanillate + NADH + O2 + H(+) = 2,2',3-trihydroxy-3'-methoxy-5,5'-dicarboxybiphenyl + formaldehyde + NAD(+) + H2O
- ModelSEED rxn21200 (5,5'-dehydrodivanillate O-demethylase; RXN-10894.c): NADH + O2 + H+ + 5,5'-Dehydrodivanillate = H2O + NAD + Formaldehyde + 2,2',3-Trihydroxy-3'-methoxy-5,5'-dicarboxybiphenyl
